Ortholog: aminodeoxyfutalosine deaminase
KEGG ortholog K20810
Symbol: mqnX
EC: 3.5.4.40

Reactions catalysed:
6-Amino-6-deoxyfutalosine + H2O <=> Futalosine + Ammonia (R10695)

Pathways:
Ubiquinone and other terpenoid-quinone biosynthesis (map00130)
Metabolic pathways (map01100)
Biosynthesis of secondary metabolites (map01110)
Biosynthesis of cofactors (map01240)

Modules:
Menaquinone biosynthesis, futalosine pathway (M00930)

Functional classification:
Enzymes > 3. Hydrolases > 3.5  Acting on carbon-nitrogen bonds, other than peptide bonds > 3.5.4  In cyclic amidines > 3.5.4.40  aminodeoxyfutalosine deaminase

Cross-references:
COG: COG0402

References:
Goble AM et al. Deamination of 6-aminodeoxyfutalosine in menaquinone biosynthesis by distantly related enzymes. Biochemistry 52:6525-36 (2013) doi:10.1021/bi400750a
